Candidate Homo sapiens genes, from OCR of the figure and alias matching: PPARA, ABCA1, HMGCR

Caption: Ideograph for demonstrating molecular mechanism of PrPC promoting Ems progression. EMs is an estrogen-dependent disease, the ectopic lesions demonstrates a state of disordered cholesterol metabolism, and the accumulated cellular cholesterol activates the steroid biosynthesis process, thus augmented local estradiol level promotes PrPC expression. Up-regulating expression of PrPC hinders PPARα expression, which decreases ABCA1-mediated cholesterol efflux and increases HMGCR-mediated cholesterol biosynthesis, further promotes cellular cholesterol accumulation and estradiol biosynthesis, thus promotes ESC proliferation, migration and invasion and encourages EMs progression.
Paper: PrPC Promotes Endometriosis Progression by Reprogramming Cholesterol Metabolism and Estrogen Biosynthesis of Endometrial Stromal Cells through PPARα Pathway. Hai-Yan Peng, et al. Int J Biol Sci. 2022;18(4):1755-1772. PMC8898366, F9
Pathway figure: PrPC Promotes Endometriosis Progression by Reprogramming Cholesterol Metabolism and Estrogen Biosynthesis of Endometrial Stromal Cells through PPARA Pathway
